Cryba1 (MGI:MGI:88518)
GO-CAM causal activity model. Organism: Mus musculus.

Annotated activities:
- Cryba1 has identical protein binding; input Cryba1 [physical interaction: PMID 14717595]
- Cryba1 acts causally upstream of or within camera-type eye development [mutant phenotype: PMID 10585769]
- Cryba1 has structural constituent of eye lens [author statement supported by traceable reference: PMID 14717595]